Kinase or kinase group: MAP3K5 (mitogen-activated protein kinase kinase kinase 5)
Organism: Homo sapiens
Source: Phospho.ELM

Substrates and sites (3):
- CDKN1A (cyclin dependent kinase inhibitor 1A): S98
- MAP2K4 (mitogen-activated protein kinase kinase 4): T261
- MAP3K5 (mitogen-activated protein kinase kinase kinase 5): S966
